Reaction: CMP + Neu5Ac-alpha2->3Gal-beta1->4GlcNAc-beta1->3Gal-beta1->4Glc-beta1- >1'Cer = CMP-N-acetyl-beta-neuraminate + D-Galactosyl-1,4-N-acetyl-beta-D-glucosaminyl-1,3-beta-D-galactosyl- 1,4-beta-D-glucosylceramide
Not balanced or not checked.
Compounds:
- CMP (MNXM1103302; chebi:60377), C9H12N3O8P, charge -2, SMILES NC1=NC(=O)N([C@@H]2O[C@H](COP(=O)([O-])[O-])[C@@H](O)[C@H]2O)C=C1
- Neu5Ac-alpha2->3Gal-beta1->4GlcNAc-beta1->3Gal-beta1->4Glc-beta1- >1'Cer (MNXM734670; seedM:cpd03004), C56H95N3O31*, charge -1, SMILES [*]C(=O)N[C@@H](CO[C@@H]1O[C@H](CO)[C@@H](O[C@@H]2O[C@H](CO)[C@H](O)[C@H](O[C@@H]3O[C@H](CO)[C@@H](O[C@@H]4O[C@H](CO)[C@H](O)[C@H](O[C@]5(C(=O)[O-])C[C@H](O)[C@@H](NC(C)=O)[C@H]([C@H](O)[C@H](O)CO)O5)[C@H]4O)[C@H](O)[C@H]3NC(C)=O)[C@H]2O)[C@H](O)[C@H]1O)[C@H](O)/C=C/CCCCCCCCCCCCC
- CMP-N-acetyl-beta-neuraminate (MNXM1103953; chebi:57812), C20H29N4O16P, charge -2, SMILES CC(=O)N[C@H]1[C@H]([C@H](O)[C@H](O)CO)O[C@](OP(=O)([O-])OC[C@H]2O[C@@H](N3C=CC(N)=NC3=O)[C@H](O)[C@@H]2O)(C(=O)[O-])C[C@@H]1O
- D-Galactosyl-1,4-N-acetyl-beta-D-glucosaminyl-1,3-beta-D-galactosyl- 1,4-beta-D-glucosylceramide (MNXM91545; seedM:cpd02994), C45H79N2O23*, charge 0, SMILES [*]C(=O)N[C@@H](CO[C@@H]1O[C@H](CO)[C@@H](O[C@@H]2O[C@H](CO)[C@H](O)[C@H](O[C@@H]3O[C@H](CO)[C@@H](O[C@@H]4O[C@H](CO)[C@H](O)[C@H](O)[C@H]4O)[C@H](O)[C@H]3NC(C)=O)[C@H]2O)[C@H](O)[C@H]1O)[C@H](O)/C=C/CCCCCCCCCCCCC

The same reaction in each source database:
- ModelSEED: CMP-N-acetylneuraminate + D-Galactosyl-1,4-N-acetyl-beta-D-glucosaminyl-1,3-beta-D-galactosyl- 1,4-beta-D-glucosylceramide = CMP + H+ + Neu5Ac-alpha2->3Gal-beta1->4GlcNAc-beta1->3Gal-beta1->4Glc-beta1- >1'Cer

Names: CMP-N-acetylneuraminate:neolactotetraosylceramide alpha-2,3-sialyltransferase; CMP-N-acetylneuraminate:neolactotetraosylceramide; R04656; alpha-2,3-sialyltransferase
EC numbers: 2.4.99.10 (Transferred entry: 2.4.99.6)
Source identifiers: ModelSEED rxn03180
MetaNetX MNXR134458
